Organism: Bacteria and Archaea
Source: COG database 2024

Orthologous groups:
- XapA: Purine nucleoside phosphorylase (COG0005)
- PurB: Adenylosuccinate lyase (COG0015)
- PurK: Phosphoribosylaminoimidazole carboxylase (NCAIR synthetase) (COG0026)
- PurT: Formate-dependent phosphoribosylglycinamide formyltransferase (GAR transformylase) (COG0027)
- PurF: Glutamine phosphoribosylpyrophosphate amidotransferase (COG0034)
- Upp: Uracil phosphoribosyltransferase (COG0035)
- PurE: Phosphoribosylcarboxyaminoimidazole (NCAIR) mutase (COG0041)
- AllB: Dihydroorotase or related cyclic amidohydrolase (COG0044)
- PurL1: Phosphoribosylformylglycinamidine (FGAM) synthase, synthetase domain (COG0046)
- PurL2: Phosphoribosylformylglycinamidine (FGAM) synthase, glutamine amidotransferase domain (COG0047)
- NnrE: NAD(P)H-hydrate repair enzyme Nnr, NAD(P)H-hydrate epimerase (NAXE) domain (COG0062)
- NnrD: NAD(P)H-hydrate repair enzyme Nnr, NAD(P)H-hydrate dehydratase (NAXD) domain (COG0063)
- PurA: Adenylosuccinate synthase (COG0104)
- Ndk: Nucleoside diphosphate kinase (COG0105)
- Tmk: Thymidylate kinase (COG0125)
- RdgB: Inosine/xanthosine triphosphate pyrophosphatase, all-alpha NTP-PPase family (COG0127)
- PurH: AICAR transformylase/IMP cyclohydrolase PurH (COG0138)
- PurM: Phosphoribosylaminoimidazole (AIR) synthetase (COG0150)
- PurD: Phosphoribosylamine-glycine ligase (COG0151)
- PurC: Phosphoribosylaminoimidazole-succinocarboxamide synthase (COG0152)
- PyrD: Dihydroorotate dehydrogenase (COG0167)
- Gmk: Guanylate kinase (COG0194)
- ThyA: Thymidylate synthase (COG0207)
- NrdB: Ribonucleotide reductase beta subunit, ferritin-like domain (COG0208)
- NrdA: Ribonucleotide reductase alpha subunit (COG0209)
- DeoA: Thymidine phosphorylase (COG0213)
- Dgt: dGTP triphosphohydrolase (COG0232)
- GppA: Exopolyphosphatase/pppGpp-phosphohydrolase (COG0248)
- DeoC: Deoxyribose-phosphate aldolase (COG0274)
- Cmk: Cytidylate kinase (COG0283)
- PyrF: Orotidine-5'-phosphate decarboxylase (COG0284)
- Cdd: Cytidine deaminase (COG0295)
- PurN: Folate-dependent phosphoribosylglycinamide formyltransferase PurN (COG0299)
- CysJ: Flavoprotein (flavin reductase) subunit CysJ of sulfite and N-hydroxylaminopurine reductases (COG0369)
- SsnA: Cytosine/adenosine deaminase or related metal-dependent hydrolase (COG0402)
- PyrC: Dihydroorotase (COG0418)
- PyrE: Orotate phosphoribosyltransferase (COG0461)
- Apt: Adenine/guanine phosphoribosyltransferase or related PRPP-binding protein (COG0503)
- PyrG: CTP synthase (UTP-ammonia lyase) (COG0504)
- GuaB: IMP dehydrogenase/GMP reductase (COG0516)
- GuaA1: GMP synthase, glutamine amidotransferase domain/subunit (COG0518)
- GuaA2: GMP synthase, PP-ATPase domain/subunit (COG0519)
- PyrH: Uridylate kinase (COG0528)
- HinT: Purine nucleoside phosphoramidase/Ap4A hydrolase, histidine triade (HIT) family (COG0537)
- PyrB: Aspartate carbamoyltransferase, catalytic subunit (COG0540)
- Adk: Adenylate kinase or related kinase (COG0563)
- Udk: Uridine kinase (COG0572)
- HptA: Hypoxanthine-guanine phosphoribosyltransferase (COG0634)
- NagD: Ribonucleotide monophosphatase NagD, HAD superfamily (COG0647)
- Dcd: dCTP deaminase (COG0717)
- UshA: 2',3'-cyclic-nucleotide 2'-phosphodiesterase/5'- or 3'-nucleotidase, 5'-nucleotidase family (COG0737)
- Dut: dUTP pyrophosphatase (dUTPase) (COG0756)
- MtnN: Nucleoside phosphorylase/nucleosidase, includes 5'-methylthioadenosine/S-adenosylhomocysteine nucleosidase MtnN and futalosine hydrolase MqnB (COG0775)
- PurU: Formyltetrahydrofolate hydrolase (COG0788)
- DeoD: Purine-nucleoside phosphorylase (COG0813)
- PyrE2: Orotate phosphoribosyltransferase homolog (COG0856)
- AdeC: Adenine/N6-methyladenosine deaminase (COG1001)
- YjhB: ADP-ribose pyrophosphatase YjhB, NUDIX family (COG1051)
- NupQ: ABC-type guanosine uptake system NupNOPQ, permease subunit NupQ (COG1079)
- CmkB: Cytidylate kinase (COG1102)
- PreA: NAD-dependent dihydropyrimidine dehydrogenase, PreA subunit (COG1146)
- CvpA: Colicin V production accessory protein CvpA, regulator of purF expression and biofilm formation (COG1286)
- NrdD: Anaerobic ribonucleoside-triphosphate reductase (COG1328)
- ThyX: Thymidylate synthase ThyX, FAD-dependent family (COG1351)
- Dck: Deoxyadenosine/deoxycytidine kinase (COG1428)
- Tdk: Thymidine kinase (COG1435)
- CodB: Purine-cytosine permease or related protein (COG1457)
- YfiH: UDP-MurNAc-monopeptide hydrolase/purine nucleoside phosphorylase YfiH, contains laccase domain (COG1496)
- PpnN: Nucleotide monophosphate nucleosidase PpnN/YdgH, Lonely Guy (LOG) family (COG1611)
- THEP1: Nucleoside-triphosphatase THEP1 (COG1618)
- YbbK: 2-thiouracil desulfurase TudS/YbbK, DUF523 family (COG1683)
- NCAIR mutase (PurE)-related protein (COG1691)
- PurP: 5-formaminoimidazole-4-carboxamide-1-beta-D-ribofuranosyl 5'-monophosphate synthetase (purine biosynthesis) (COG1759)
- NrdI: Flavodoxin NrdI, NrdF-interacting activator of class Ib ribonucleotide reductase (COG1780)
- PyrI: Aspartate carbamoyltransferase, regulatory subunit (COG1781)
- Add: Adenosine/6-amino-6-deoxyfutalosine deaminase (COG1816)
- PurS: Phosphoribosylformylglycinamidine (FGAM) synthase, PurS subunit (COG1828)
- Adenosine/AMP kinase (COG1839)
- Predicted metal-binding protein, contains two cysteine clusters, UPF0179 family (COG1860)
- NUC1: DNA/RNA endonuclease G, NUC1 (COG1864)
- YfbR: 5'-deoxynucleotidase YfbR and related HD superfamily hydrolases (COG1896)
- Fap7: Broad-specificity NMP kinase (COG1936)
- FUI1: Cytosine/uracil/thiamine/allantoin permease (COG1953)
- URH1: Inosine-uridine nucleoside N-ribohydrolase (COG1957)
- NupC: Nucleoside permease NupC (COG1972)
- YjjX: Non-canonical (house-cleaning) NTP pyrophosphatase, all-alpha NTP-PPase family (COG1986)
- AdkA: Archaeal adenylate kinase (COG2019)
- PyrR: Pyrimidine operon attenuation protein PyrR/uracil phosphoribosyltransferase (COG2065)
- ComEB: dCMP deaminase ComEB or tRNA-C8 deaminase CDAT8 (COG2131)
- UraA: Xanthine/uracil permease (COG2233)
- NCS2: Xanthine/guanine/uracil/vitamin C permease GhxP/GhxQ, nucleobase:cation symporter 2 ( NCS2) family (COG2252)
- YiiM: N-hydroxylaminopurine reductase YiiM, contains MOSC domain (COG2258)
- NTP/NDPase, contains DUF402 domain (COG2306)
- PsuG: Pseudouridine-5'-phosphate glycosidase (pseudoU degradation) (COG2313)
- HiuH: 5-hydroxyisourate hydrolase (purine catabolism), transthyretin-related family (COG2351)
- YjbM: ppGpp synthetase catalytic domain (RelA/SpoT-type nucleotidyltranferase) (COG2357)
- Gch31: Archaeal GTP cyclohydrolase III (COG2429)
- MIS1: Formyltetrahydrofolate synthetase (COG2759)
- NPY1: NADH pyrophosphatase NudC, Nudix superfamily (COG2816)
- Udp: Uridine phosphorylase (COG2820)
- YqfB: N4-acylcytosine amidohydrolase YqfB, UPF0267 family (COG3097)
- PpnP: Pyrimidine/purine nucleoside phosphorylase YaiE/PpnP, UPF0345/DUF1255 family (COG3123)
- AllA: Ureidoglycolate hydrolase (allantoin degradation) (COG3194)
- PucL: 2-oxo-4-hydroxy-4-carboxy--5-ureidoimidazoline (OHCU) decarboxylase (uric acid degradation) (COG3195)
- NAD kinase (COG3199)
- YcbX: N-hydroxylaminopurine reductase subunit YcbX, contains MOSC domain (COG3217)
- AllE: Ureidoglycine aminohydrolase (COG3257)
- PurO: Archaeal IMP cyclohydrolase (COG3363)
- YgaC: NTP/NDP phosphatase, UPF0374/DUF402 family (COG3557)
- RCL: Nucleoside 2-deoxyribosyltransferase (COG3613)
- NupO: ABC-type guanosine uptake system NupNOPQ, ATPase component NupO (COG3845)
- 3'-phosphoadenosine 5'-phosphosulfate sulfotransferase (COG4027)
- Predicted NTP pyrophosphohydrolase, NUDIX family (COG4119)
- Alc: Allantoicase (COG4266)
- Guanyl-specific ribonuclease Sa (COG4290)
- XapX: Xanthosine utilization system component, XapX domain (COG4317)
- APA2: ATP adenylyltransferase (5',5'''-P-1,P-4-tetraphosphate phosphorylase II) (COG4360)
- YorC: 5'(3')-deoxyribonucleotidase (COG4502)
- Dut2: Dimeric dUTPase, all-alpha-NTP-PPase (MazG) superfamily (COG4508)
- NupP: ABC-type guanosine uptake system NupNOPQ, permease component NupP (COG4603)
- XdhA: Xanthine dehydrogenase, Fe-S cluster and FAD-binding subunit XdhA (COG4630)
- XdhB: Xanthine dehydrogenase, molybdopterin-binding subunit XdhB (COG4631)
- MazG2: NTP pyrophosphatase, MazG superfamily (COG4696)
- QueT: Membrane component QueT of the ECF-type transporter of queuosine precursor (COG4708)
- Predicted secreted endonuclease distantly related to archaeal Holliday junction resolvase (COG4741)
- Uncharacterized conserved protein, DUF2180 domain (COG4855)
- NUP: Purine nucleoside permease (COG5042)
- GDA1: Nucleoside diphosphatase, GDA1/CD39 family (COG5371)

Functional category: Nucleotide transport and metabolism
